L-cysteine S-thiosulfotransferase
Rhea reaction RHEA:56720

Enzyme classification: EC 2.8.5.2, L-cysteine S-thiosulfotransferase
Equation: L-cysteinyl-[SoxY protein] + thiosulfate + 2 Fe(III)-[cytochrome c] = S-sulfosulfanyl-L-cysteinyl-[SoxY protein] + 2 Fe(II)-[cytochrome c] + 2 H(+)
Left side:
- L-cysteinyl-[SoxY protein]: GENERIC:14691; reactive part L-cysteine residue (CHEBI:29950)
- thiosulfate [trioxidosulfanidosulfate(1−)]: CHEBI:33542; formula HO3S2, charge -1; SMILES O=S(=O)([O-])S
- 2 x Fe(III)-[cytochrome c]: GENERIC:14399; reactive part Fe(3+) (CHEBI:29034)
Right side:
- S-sulfosulfanyl-L-cysteinyl-[SoxY protein]: GENERIC:14328; reactive part an S-sulfosulfanyl-L-cysteine residue (CHEBI:139321)
- 2 x Fe(II)-[cytochrome c]: GENERIC:10350; reactive part Fe(2+) (CHEBI:29033)
- 2 x H(+) [hydron]: CHEBI:15378; formula H, charge 1; SMILES [H+]
Reaction SMILES (left to right): *N[C@@H](CS)C(*)=O.[H]SS(=O)(=O)[O-].[Fe+3].[Fe+3]>>*N[C@@H](CSSS(=O)(=O)[O-])C(*)=O.[Fe+2].[Fe+2].[H+].[H+]
Status: approved, chemically balanced.
Cross-references: MetaCyc RXN-11951

Enzymes curated in Swiss-Prot (10 proteins, 9 organisms):
- Ancylobacter novellus (strain ATCC 8093 / DSM 506 / JCM 20403 / CCM 1077 / IAM 12100 / NBRC 12443 / NCIMB 10456) (Starkeya novella): soxA, L-cysteine S-thiosulfotransferase subunit SoxA (D7A6E5; experimental; PMID:14645228, PMID:18552405, PMID:21592966)
- Chlorobaculum tepidum (strain ATCC 49652 / DSM 12025 / NBRC 103806 / TLS) (Chlorobium tepidum): soxA, L-cysteine S-thiosulfotransferase subunit SoxA (Q8KDM7; experimental; PMID:18641134)
- Hydrogenobacter thermophilus (strain DSM 6534 / IAM 12695 / TK-6): soxA1, L-cysteine S-thiosulfotransferase subunit SoxA (D3DJG4; experimental; PMID:20378963); soxA2, L-cysteine S-thiosulfotransferase subunit SoxA (D3DJG5; experimental; PMID:20378963)
- Hydrogenophilus thermoluteolus (Pseudomonas hydrogenothermophila): soxA, L-cysteine S-thiosulfotransferase subunit SoxA (Q08IS0; experimental; PMID:17516047)
- Paracoccus pantotrophus (Thiosphaera pantotropha): soxA, L-cysteine S-thiosulfotransferase subunit SoxA (O33434; experimental; PMID:10940005)
- Pseudaminobacter salicylatoxidans: soxA, L-cysteine S-thiosulfotransferase subunit SoxA (Q9K4M4; experimental; PMID:10894738)
- Rhodovulum sulfidophilum (Rhodobacter sulfidophilus): soxA, L-cysteine S-thiosulfotransferase subunit SoxA (Q939U1; experimental; PMID:11567011)
- Allochromatium vinosum (Chromatium vinosum): soxA, L-cysteine S-thiosulfotransferase subunit SoxA (Q1W3E4; by similarity)
- Chlorobaculum thiosulfatiphilum (Chlorobium limicola f.sp. thiosulfatophilum): soxA, L-cysteine S-thiosulfotransferase subunit SoxA (Q8RLX0; by similarity)

Literature: PMID:10940005, PMID:12147345, PMID:12411478, PMID:11523998, PMID:28257465, PMID:16995898, PMID:16297640
